Pathway: L-methionine biosynthesis via salvage pathway
Organism: Synechocystis sp. (strain PCC 6803 / GT-S)

Class: Amino-acid biosynthesis

Sub-pathway: S-methyl-5-thio-alpha-D-ribose 1-phosphate from S-methyl-5'-thioadenosine (phosphorylase route)
Step 1 of 1: S-methyl-5'-thioadenosine phosphorylase, gene mtnP (SYNGTS_1998), UniProt P0DJF9, EC 2.4.2.28
  S-methyl-5'-thioadenosine + phosphate = 5-(methylsulfanyl)-alpha-D-ribose 1-phosphate + adenine [RHEA:11852]
  Function: Catalyzes the reversible phosphorylation of S-methyl-5'-thioadenosine (MTA) to adenine and 5-methylthioribose-1-phosphate. Involved in the breakdown of MTA, a major by-product of polyamine biosynthesis. Responsible for the first step in the methionine salvage pathway after MTA has been generated from S-adenosylmethionine. Has broad substrate specificity with 6-aminopurine nucleosides as preferred substrates.
  Evidence for the pathway: by sequence model
